MNXR172163: alcohol dehydrogenase (nicotinoprotein)

Reaction: propane-1,2-diol (MNXM1364595) + N,N-dimethyl-4-nitrosoaniline (MNXM2697) = 4-(hydroxylamino)-N,N-dimethylaniline (MNXM2616) + methylglyoxal (MNXM310)
Not balanced or not checked.
Compounds:
- propane-1,2-diol (MNXM1364595; chebi:16997), C3H8O2, charge 0, SMILES CC(O)CO
- N,N-dimethyl-4-nitrosoaniline (MNXM2697; chebi:59990), C8H10N2O, charge 0, SMILES CN(C)C1=CC=C(N=O)C=C1
- 4-(hydroxylamino)-N,N-dimethylaniline (MNXM2616; chebi:59991), C8H12N2O, charge 0, SMILES CN(C)C1=CC=C(NO)C=C1
- methylglyoxal (MNXM310; chebi:17158), C3H4O2, charge 0, SMILES CC(=O)C=O
EC numbers: 1.1.99.36 (alcohol dehydrogenase (nicotinoprotein))

The same reaction in each source database:
- SABIO-RK 14273: 1,2-Propanediol + N,N-Dimethyl-4-nitrosoaniline = Methylglyoxal + 4-(Hydroxylamino)-N,N-dimethylaniline
